Complex: NCOA7-RARA complex
Species: Homo sapiens
Database: CORUM
Description: Formation of the NCOA7-RARA complex is enhanced by the ligand all-trans retinoic acid (T-RA).
Synonyms: ERAP140-RARA complex
Functions: nucleus; positive regulation of DNA-templated transcription; cellular response to retinoic acid
Drugs: Using luciferase reporter gene experiments in HepG2 cells, it was shown that tretinoin (all-trans retinoic acid) the activity of the NCOA7-RARA complex (PMID: 11971969).
Cell line: in vitro
Purification: two hybrid; luminiscence technology
Reference: PMID 11971969

Subunits (2):
- NCOA7 (nuclear receptor coactivator 7): Nuclear receptor coactivator 7
- RARA (retinoic acid receptor alpha): Retinoic acid receptor alpha
